Cttn: innate immunity interactions
Curated in InnateDB. Organism: Mus musculus.

- CTNND2 physically associates with Cttn (physical association). anti tag coimmunoprecipitation, fibroblast, kidney, PMID 12835311
- CTNND2 physically associates with Cttn (physical association). coimmunoprecipitation, fibroblast, kidney, PMID 12835311
- Cttn physically associates with Actr3 (physical association). pull down, brain, PMID 11018051
- Cttn physically associates with Actr3 (physical association). pull down, fibroblast, embryonic fibroblast cell line, PMID 11018051
- Cttn physically associates with Arpc2 (physical association). pull down, brain, PMID 11018051
- Cttn physically associates with Ctnnd2 (physical association). coimmunoprecipitation, E-18 rat primary hippocampal neuron, PMID 12835311
- Cttn physically associates with Fer (physical association). coimmunoprecipitation, fibroblast, embryo, PMID 10921917
- Cttn physically associates with Fer (physical association). coimmunoprecipitation, fibroblast, embryonic fibroblast cell line, PMID 9722593
- Cttn physically associates with Fgd1 (physical association). anti tag coimmunoprecipitation, fibroblast, kidney, PMID 12913069
- Cttn physically associates with Fgd1 (physical association). two hybrid, PMID 12913069
- Cttn physically associates with MYLK (physical association). pull down, PMID 12408982
- Cttn physically associates with Sdc3 (physical association). affinity chromatography technology, brain, PMID 9553134
- Cttn physically associates with Shank2 (physical association). pull down, fibroblast, embryonic fibroblast cell line, PMID 9742101
- Cttn physically associates with Shank2 (physical association). two hybrid, PMID 9742101
- Hax1 physically associates with Cttn (physical association). anti tag coimmunoprecipitation, fibroblast, kidney, PMID 10760273
- Hax1 physically associates with Cttn (physical association). pull down, fibroblast, kidney, PMID 10760273
- SRC phosphorylates Cttn (phosphorylation reaction; SRC as enzyme, Cttn as enzyme target). protein kinase assay, PMID 9153252